Lipids PhosphatidylcholineMetabolism in an unnamed organism
Subsystem of plata_orig_xml (BioModels MODEL2408040005), a genome-scale metabolic model of an unnamed organism. It holds 85 reactions and 12 genes.

reaction | equation | compartment | EC | gene rule | PMID
LPLIPAL2A120: lysophospholipase | 2 dodecanoyl sn glycerol 3 phosphate + H2O → Dodecanoate n C120 + Glycerol 3 phosphate + 2 H | cytoplasm | 3.1.1.5 | (PF07_0005) or (PF07_0040) or (PF10_0379) or (PF14_0017) or (PF14_0737) or (PF14_0738) | -
LPLIPAL2A140: lysophospholipase | 2 tetradecanoyl sn glycerol 3 phosphate + H2O → Glycerol 3 phosphate + 2 H + tetradecanoate n C140 | cytoplasm | 3.1.1.5 | (PF07_0005) or (PF07_0040) or (PF10_0379) or (PF14_0017) or (PF14_0737) or (PF14_0738) | -
LPLIPAL2A141: lysophospholipase | 2 tetradec 7 enoyl sn glycerol 3 phosphate + H2O → Glycerol 3 phosphate + 2 H + tetradecenoate n C141 | cytoplasm | 3.1.1.5 | (PF07_0005) or (PF07_0040) or (PF10_0379) or (PF14_0017) or (PF14_0737) or (PF14_0738) | -
LPLIPAL2A160: lysophospholipase | 2 hexadecanoyl sn glycerol 3 phosphate + H2O → Glycerol 3 phosphate + 2 H + Hexadecanoate n C160 | cytoplasm | 3.1.1.5 | (PF07_0005) or (PF07_0040) or (PF10_0379) or (PF14_0017) or (PF14_0737) or (PF14_0738) | -
LPLIPAL2A161: lysophospholipase | 2 hexadec 9 enoyl sn glycerol 3 phosphate + H2O → Glycerol 3 phosphate + 2 H + Hexadecenoate n C161 | cytoplasm | 3.1.1.5 | (PF07_0005) or (PF07_0040) or (PF10_0379) or (PF14_0017) or (PF14_0737) or (PF14_0738) | -
LPLIPAL2A180: lysophospholipase | 2 octadecanoyl sn glycerol 3 phosphate + H2O → Glycerol 3 phosphate + 2 H + octadecanoate n C180 | cytoplasm | 3.1.1.5 | (PF07_0005) or (PF07_0040) or (PF10_0379) or (PF14_0017) or (PF14_0737) or (PF14_0738) | -
LPLIPAL2A181: lysophospholipase | 2 octadec 11 enoyl sn glycerol 3 phosphate + H2O → Glycerol 3 phosphate + 2 H + octadecenoate n C181 | cytoplasm | 3.1.1.5 | (PF07_0005) or (PF07_0040) or (PF10_0379) or (PF14_0017) or (PF14_0737) or (PF14_0738) | -
LPLIPAL2E120: lysophospholipase | 2 Acyl sn glycero 3 phosphoethanolamine n C120 + H2O → Dodecanoate n C120 + sn Glycero 3 phosphoethanolamine + H | cytoplasm | 3.1.1.5 | (PF07_0005) or (PF07_0040) or (PF10_0379) or (PF14_0017) or (PF14_0737) or (PF14_0738) | -
GPDDA2: Glycerophosphodiester phosphodiesterase (Glycerophosphoethanolamine) | sn Glycero 3 phosphoethanolamine + H2O → Ethanolamine + Glycerol 3 phosphate + H | cytoplasm | 3.1.4.46 | PF14_0060 | -
LPLIPAL2E140: lysophospholipase | 2 Acyl sn glycero 3 phosphoethanolamine n C140 + H2O → sn Glycero 3 phosphoethanolamine + H + tetradecanoate n C140 | cytoplasm | 3.1.1.5 | (PF07_0005) or (PF07_0040) or (PF10_0379) or (PF14_0017) or (PF14_0737) or (PF14_0738) | -
LPLIPAL2E141: lysophospholipase | 2 Acyl sn glycero 3 phosphoethanolamine n C141 + H2O → sn Glycero 3 phosphoethanolamine + H + tetradecenoate n C141 | cytoplasm | 3.1.1.5 | (PF07_0005) or (PF07_0040) or (PF10_0379) or (PF14_0017) or (PF14_0737) or (PF14_0738) | -
LPLIPAL2E160: lysophospholipase | 2 Acyl sn glycero 3 phosphoethanolamine n C160 + H2O → sn Glycero 3 phosphoethanolamine + H + Hexadecanoate n C160 | cytoplasm | 3.1.1.5 | (PF07_0005) or (PF07_0040) or (PF10_0379) or (PF14_0017) or (PF14_0737) or (PF14_0738) | -
LPLIPAL2E161: lysophospholipase | 2 Acyl sn glycero 3 phosphoethanolamine n C161 + H2O → sn Glycero 3 phosphoethanolamine + H + Hexadecenoate n C161 | cytoplasm | 3.1.1.5 | (PF07_0005) or (PF07_0040) or (PF10_0379) or (PF14_0017) or (PF14_0737) or (PF14_0738) | -
LPLIPAL2E180: lysophospholipase | 2 Acyl sn glycero 3 phosphoethanolamine n C180 + H2O → sn Glycero 3 phosphoethanolamine + H + octadecanoate n C180 | cytoplasm | 3.1.1.5 | (PF07_0005) or (PF07_0040) or (PF10_0379) or (PF14_0017) or (PF14_0737) or (PF14_0738) | -
LPLIPAL2E181: lysophospholipase | 2 Acyl sn glycero 3 phosphoethanolamine n C181 + H2O → sn Glycero 3 phosphoethanolamine + H + octadecenoate n C181 | cytoplasm | 3.1.1.5 | (PF07_0005) or (PF07_0040) or (PF10_0379) or (PF14_0017) or (PF14_0737) or (PF14_0738) | -
LPLIPAL2G120: lysophospholipase | 2 Acyl sn glycero 3 phosphoglycerol n C120 + H2O → Dodecanoate n C120 + Glycerophosphoglycerol + H | cytoplasm | 3.1.1.5 | (PF07_0005) or (PF07_0040) or (PF10_0379) or (PF14_0017) or (PF14_0737) or (PF14_0738) | -
GPDDA4: Glycerophosphodiester phosphodiesterase (Glycerophosphoglycerol) | Glycerophosphoglycerol + H2O → Glycerol 3 phosphate + Glycerol + H | cytoplasm | 3.1.4.46 | PF14_0060 | -
LPLIPAL2G140: lysophospholipase | 2 Acyl sn glycero 3 phosphoglycerol n C140 + H2O → Glycerophosphoglycerol + H + tetradecanoate n C140 | cytoplasm | 3.1.1.5 | (PF07_0005) or (PF07_0040) or (PF10_0379) or (PF14_0017) or (PF14_0737) or (PF14_0738) | -
LPLIPAL2G141: lysophospholipase | 2 Acyl sn glycero 3 phosphoglycerol n C141 + H2O → Glycerophosphoglycerol + H + tetradecenoate n C141 | cytoplasm | 3.1.1.5 | (PF07_0005) or (PF07_0040) or (PF10_0379) or (PF14_0017) or (PF14_0737) or (PF14_0738) | -
LPLIPAL2G160: lysophospholipase | 2 Acyl sn glycero 3 phosphoglycerol n C160 + H2O → Glycerophosphoglycerol + H + Hexadecanoate n C160 | cytoplasm | 3.1.1.5 | (PF07_0005) or (PF07_0040) or (PF10_0379) or (PF14_0017) or (PF14_0737) or (PF14_0738) | -
LPLIPAL2G161: lysophospholipase | 2 Acyl sn glycero 3 phosphoglycerol n C161 + H2O → Glycerophosphoglycerol + H + Hexadecenoate n C161 | cytoplasm | 3.1.1.5 | (PF07_0005) or (PF07_0040) or (PF10_0379) or (PF14_0017) or (PF14_0737) or (PF14_0738) | -
LPLIPAL2G180: lysophospholipase | 2 Acyl sn glycero 3 phosphoglycerol n C180 + H2O → Glycerophosphoglycerol + H + octadecanoate n C180 | cytoplasm | 3.1.1.5 | (PF07_0005) or (PF07_0040) or (PF10_0379) or (PF14_0017) or (PF14_0737) or (PF14_0738) | -
LPLIPAL2G181: lysophospholipase | 2 Acyl sn glycero 3 phosphoglycerol n C181 + H2O → Glycerophosphoglycerol + H + octadecenoate n C181 | cytoplasm | 3.1.1.5 | (PF07_0005) or (PF07_0040) or (PF10_0379) or (PF14_0017) or (PF14_0737) or (PF14_0738) | -
PIPLC: phospholipase C | H2O + phosphatidylinositol → diacylglycerol + H + 1D myo Inositol 1 phosphate | cytoplasm | 3.1.4.3 | PF10_0132 | -
DAGCPT: diacylglycerol cholinephosphotransferase | CDPcholine + 0.01 diacylglycerol → CMP + H + 0.01 Phosphatidylcholine | cytoplasm | 2.7.8.2 | PFF1375c | -
PLIPA2A120pp: phospholipase A2 | H2O + 1 2 didodecanoyl sn glycerol 3 phosphate → 1 dodecanoyl sn glycerol 3 phosphate + Dodecanoate n C120 + H | cytoplasm | 3.1.1.4 | PFB0410c | -
LPLIPAL1A120pp: lysophospholipase | 1 dodecanoyl sn glycerol 3 phosphate + H2O → Dodecanoate n C120 + Glycerol 3 phosphate + H | cytoplasm | 3.1.1.5 | (PF07_0005) or (PF07_0040) or (PF10_0379) or (PF14_0017) or (PF14_0737) or (PF14_0738) | -
PLIPA2A140pp: phospholipase A2 | H2O + 1 2 ditetradecanoyl sn glycerol 3 phosphate → 1 tetradecanoyl sn glycerol 3 phosphate + H + tetradecanoate n C140 | cytoplasm | 3.1.1.4 | PFB0410c | -
LPLIPAL1A140pp: lysophospholipase | 1 tetradecanoyl sn glycerol 3 phosphate + H2O → Glycerol 3 phosphate + H + tetradecanoate n C140 | cytoplasm | 3.1.1.5 | (PF07_0005) or (PF07_0040) or (PF10_0379) or (PF14_0017) or (PF14_0737) or (PF14_0738) | -
PLIPA2A141pp: phospholipase A2 | H2O + 1 2 ditetradec 7 enoyl sn glycerol 3 phosphate → 1 tetradec 7 enoyl sn glycerol 3 phosphate + H + tetradecenoate n C141 | cytoplasm | 3.1.1.4 | PFB0410c | -
LPLIPAL1A141pp: lysophospholipase | 1 tetradec 7 enoyl sn glycerol 3 phosphate + H2O → Glycerol 3 phosphate + H + tetradecenoate n C141 | cytoplasm | 3.1.1.5 | (PF07_0005) or (PF07_0040) or (PF10_0379) or (PF14_0017) or (PF14_0737) or (PF14_0738) | -
PLIPA2A160pp: phospholipase A2 | H2O + 1 2 dihexadecanoyl sn glycerol 3 phosphate → 1 hexadecanoyl sn glycerol 3 phosphate + H + Hexadecanoate n C160 | cytoplasm | 3.1.1.4 | PFB0410c | -
LPLIPAL1A160pp: lysophospholipase | 1 hexadecanoyl sn glycerol 3 phosphate + H2O → Glycerol 3 phosphate + H + Hexadecanoate n C160 | cytoplasm | 3.1.1.5 | (PF07_0005) or (PF07_0040) or (PF10_0379) or (PF14_0017) or (PF14_0737) or (PF14_0738) | -
PLIPA2A161pp: phospholipase A2 | H2O + 1 2 dihexadec 9 enoyl sn glycerol 3 phosphate → 1 hexadec 9 enoyl sn glycerol 3 phosphate + H + Hexadecenoate n C161 | cytoplasm | 3.1.1.4 | PFB0410c | -
LPLIPAL1A161pp: lysophospholipase | 1 hexadec 9 enoyl sn glycerol 3 phosphate + H2O → Glycerol 3 phosphate + H + Hexadecenoate n C161 | cytoplasm | 3.1.1.5 | (PF07_0005) or (PF07_0040) or (PF10_0379) or (PF14_0017) or (PF14_0737) or (PF14_0738) | -
PLIPA2A180pp: phospholipase A2 | H2O + 1 2 dioctadecanoyl sn glycerol 3 phosphate → 1 octadecanoyl sn glycerol 3 phosphate + H + octadecanoate n C180 | cytoplasm | 3.1.1.4 | PFB0410c | -
LPLIPAL1A180pp: lysophospholipase | 1 octadecanoyl sn glycerol 3 phosphate + H2O → Glycerol 3 phosphate + H + octadecanoate n C180 | cytoplasm | 3.1.1.5 | (PF07_0005) or (PF07_0040) or (PF10_0379) or (PF14_0017) or (PF14_0737) or (PF14_0738) | -
PLIPA2A181pp: phospholipase A2 | H2O + 1 2 dioctadec 11 enoyl sn glycerol 3 phosphate → 1 octadec 11 enoyl sn glycerol 3 phosphate + H + octadecenoate n C181 | cytoplasm | 3.1.1.4 | PFB0410c | -
LPLIPAL1A181pp: lysophospholipase | 1 octadec 11 enoyl sn glycerol 3 phosphate + H2O → Glycerol 3 phosphate + H + octadecenoate n C181 | cytoplasm | 3.1.1.5 | (PF07_0005) or (PF07_0040) or (PF10_0379) or (PF14_0017) or (PF14_0737) or (PF14_0738) | -
PLIPA2E120pp: phospholipase A2 | H2O + phosphatidylethanolamine didodecanoyl n C120 → 1 Acyl sn glycero 3 phosphoethanolamine n C120 + Dodecanoate n C120 + H | cytoplasm | 3.1.1.4 | PFB0410c | -
LPLIPAL1E120pp: lysophospholipase | 1 Acyl sn glycero 3 phosphoethanolamine n C120 + H2O → Dodecanoate n C120 + sn Glycero 3 phosphoethanolamine + H | cytoplasm | 3.1.1.5 | (PF07_0005) or (PF07_0040) or (PF10_0379) or (PF14_0017) or (PF14_0737) or (PF14_0738) | -
PLIPA2E140pp: phospholipase A2 | H2O + phosphatidylethanolamine ditetradecanoyl n C140 → 1 Acyl sn glycero 3 phosphoethanolamine n C140 + H + tetradecanoate n C140 | cytoplasm | 3.1.1.4 | PFB0410c | -
LPLIPAL1E140pp: lysophospholipase | 1 Acyl sn glycero 3 phosphoethanolamine n C140 + H2O → sn Glycero 3 phosphoethanolamine + H + tetradecanoate n C140 | cytoplasm | 3.1.1.5 | (PF07_0005) or (PF07_0040) or (PF10_0379) or (PF14_0017) or (PF14_0737) or (PF14_0738) | -
PLIPA2E141pp: phospholipase A2 | H2O + phosphatidylethanolamine ditetradec 7 enoyl n C141 → 1 Acyl sn glycero 3 phosphoethanolamine n C141 + H + tetradecenoate n C141 | cytoplasm | 3.1.1.4 | PFB0410c | -
LPLIPAL1E141pp: lysophospholipase | 1 Acyl sn glycero 3 phosphoethanolamine n C141 + H2O → sn Glycero 3 phosphoethanolamine + H + tetradecenoate n C141 | cytoplasm | 3.1.1.5 | (PF07_0005) or (PF07_0040) or (PF10_0379) or (PF14_0017) or (PF14_0737) or (PF14_0738) | -
PLIPA2E160pp: phospholipase A2 | H2O + phosphatidylethanolamine dihexadecanoyl n C160 → 1 Acyl sn glycero 3 phosphoethanolamine n C160 + H + Hexadecanoate n C160 | cytoplasm | 3.1.1.4 | PFB0410c | -
LPLIPAL1E160pp: lysophospholipase | 1 Acyl sn glycero 3 phosphoethanolamine n C160 + H2O → sn Glycero 3 phosphoethanolamine + H + Hexadecanoate n C160 | cytoplasm | 3.1.1.5 | (PF07_0005) or (PF07_0040) or (PF10_0379) or (PF14_0017) or (PF14_0737) or (PF14_0738) | -
PLIPA2E161pp: phospholipase A2 | H2O + phosphatidylethanolamine dihexadec 9enoyl n C161 → 1 Acyl sn glycero 3 phosphoethanolamine n C161 + H + Hexadecenoate n C161 | cytoplasm | 3.1.1.4 | PFB0410c | -
LPLIPAL1E161pp: lysophospholipase | 1 Acyl sn glycero 3 phosphoethanolamine n C161 + H2O → sn Glycero 3 phosphoethanolamine + H + Hexadecenoate n C161 | cytoplasm | 3.1.1.5 | (PF07_0005) or (PF07_0040) or (PF10_0379) or (PF14_0017) or (PF14_0737) or (PF14_0738) | -
PLIPA2E180pp: phospholipase A2 | H2O + phosphatidylethanolamine dioctadecanoyl n C180 → 1 Acyl sn glycero 3 phosphoethanolamine n C180 + H + octadecanoate n C180 | cytoplasm | 3.1.1.4 | PFB0410c | -
LPLIPAL1E180pp: lysophospholipase | 1 Acyl sn glycero 3 phosphoethanolamine n C180 + H2O → sn Glycero 3 phosphoethanolamine + H + octadecanoate n C180 | cytoplasm | 3.1.1.5 | (PF07_0005) or (PF07_0040) or (PF10_0379) or (PF14_0017) or (PF14_0737) or (PF14_0738) | -
PLIPA2E181pp: phospholipase A2 | H2O + phosphatidylethanolamine dioctadec 11 enoyl n C181 → 1 Acyl sn glycero 3 phosphoethanolamine n C181 + H + octadecenoate n C181 | cytoplasm | 3.1.1.4 | PFB0410c | -
LPLIPAL1E181pp: lysophospholipase | 1 Acyl sn glycero 3 phosphoethanolamine n C181 + H2O → sn Glycero 3 phosphoethanolamine + H + octadecenoate n C181 | cytoplasm | 3.1.1.5 | (PF07_0005) or (PF07_0040) or (PF10_0379) or (PF14_0017) or (PF14_0737) or (PF14_0738) | -
PLIPA2G120pp: phospholipase A2 | H2O + Phosphatidylglycerol didodecanoyl n C120 → 1 Acyl sn glycero 3 phosphoglycerol n C120 + Dodecanoate n C120 + H | cytoplasm | 3.1.1.4 | PFB0410c | -
LPLIPAL1G120pp: lysophospholipase | 1 Acyl sn glycero 3 phosphoglycerol n C120 + H2O → Dodecanoate n C120 + Glycerophosphoglycerol + H | cytoplasm | 3.1.1.5 | (PF07_0005) or (PF07_0040) or (PF10_0379) or (PF14_0017) or (PF14_0737) or (PF14_0738) | -
PLIPA2G140pp: phospholipase A2 | H2O + Phosphatidylglycerol ditetradecanoyl n C140 → 1 Acyl sn glycero 3 phosphoglycerol n C140 + H + tetradecanoate n C140 | cytoplasm | 3.1.1.4 | PFB0410c | -
LPLIPAL1G140pp: lysophospholipase | 1 Acyl sn glycero 3 phosphoglycerol n C140 + H2O → Glycerophosphoglycerol + H + tetradecanoate n C140 | cytoplasm | 3.1.1.5 | (PF07_0005) or (PF07_0040) or (PF10_0379) or (PF14_0017) or (PF14_0737) or (PF14_0738) | -
PLIPA2G141pp: phospholipase A2 | H2O + Phosphatidylglycerol ditetradec 7 enoyl n C141 → 1 Acyl sn glycero 3 phosphoglycerol n C141 + H + tetradecenoate n C141 | cytoplasm | 3.1.1.4 | PFB0410c | -
LPLIPAL1G141pp: lysophospholipase | 1 Acyl sn glycero 3 phosphoglycerol n C141 + H2O → Glycerophosphoglycerol + H + tetradecenoate n C141 | cytoplasm | 3.1.1.5 | (PF07_0005) or (PF07_0040) or (PF10_0379) or (PF14_0017) or (PF14_0737) or (PF14_0738) | -
PLIPA2G160pp: phospholipase A2 | H2O + Phosphatidylglycerol dihexadecanoyl n C160 → 1 Acyl sn glycero 3 phosphoglycerol n C160 + H + Hexadecanoate n C160 | cytoplasm | 3.1.1.4 | PFB0410c | -
LPLIPAL1G160pp: lysophospholipase | 1 Acyl sn glycero 3 phosphoglycerol n C160 + H2O → Glycerophosphoglycerol + H + Hexadecanoate n C160 | cytoplasm | 3.1.1.5 | (PF07_0005) or (PF07_0040) or (PF10_0379) or (PF14_0017) or (PF14_0737) or (PF14_0738) | -
PLIPA2G161pp: phospholipase A2 | H2O + Phosphatidylglycerol dihexadec 9 enoyl n C161 → 1 Acyl sn glycero 3 phosphoglycerol n C161 + H + Hexadecenoate n C161 | cytoplasm | 3.1.1.4 | PFB0410c | -
LPLIPAL1G161pp: lysophospholipase | 1 Acyl sn glycero 3 phosphoglycerol n C161 + H2O → Glycerophosphoglycerol + H + Hexadecenoate n C161 | cytoplasm | 3.1.1.5 | (PF07_0005) or (PF07_0040) or (PF10_0379) or (PF14_0017) or (PF14_0737) or (PF14_0738) | -
PLIPA2G180pp: phospholipase A2 | H2O + Phosphatidylglycerol dioctadecanoyl n C180 → 1 Acyl sn glycero 3 phosphoglycerol n C180 + H + octadecanoate n C180 | cytoplasm | 3.1.1.4 | PFB0410c | -
LPLIPAL1G180pp: lysophospholipase | 1 Acyl sn glycero 3 phosphoglycerol n C180 + H2O → Glycerophosphoglycerol + H + octadecanoate n C180 | cytoplasm | 3.1.1.5 | (PF07_0005) or (PF07_0040) or (PF10_0379) or (PF14_0017) or (PF14_0737) or (PF14_0738) | -
PLIPA2G181pp: phospholipase A2 | H2O + Phosphatidylglycerol dioctadec 11 enoyl n C181 → 1 Acyl sn glycero 3 phosphoglycerol n C181 + H + octadecenoate n C181 | cytoplasm | 3.1.1.4 | PFB0410c | -
LPLIPAL1G181pp: lysophospholipase | 1 Acyl sn glycero 3 phosphoglycerol n C181 + H2O → Glycerophosphoglycerol + H + octadecenoate n C181 | cytoplasm | 3.1.1.5 | (PF07_0005) or (PF07_0040) or (PF10_0379) or (PF14_0017) or (PF14_0737) or (PF14_0738) | -
LPLIPAL2ATE120: lysophospholipase | 2 Acyl sn glycero 3 phosphoethanolamine n C120 + Phosphatidylglycerol didodecanoyl n C120 → acyl phosphatidylglycerol n C120 + sn Glycero 3 phosphoethanolamine | cytoplasm | 3.1.1.5 | (PF07_0005) or (PF07_0040) or (PF10_0379) or (PF14_0017) or (PF14_0737) or (PF14_0738) | -
LPLIPAL2ATE140: lysophospholipase | 2 Acyl sn glycero 3 phosphoethanolamine n C140 + Phosphatidylglycerol ditetradecanoyl n C140 → acyl phosphatidylglycerol n C140 + sn Glycero 3 phosphoethanolamine | cytoplasm | 3.1.1.5 | (PF07_0005) or (PF07_0040) or (PF10_0379) or (PF14_0017) or (PF14_0737) or (PF14_0738) | -
LPLIPAL2ATE141: lysophospholipase | 2 Acyl sn glycero 3 phosphoethanolamine n C141 + Phosphatidylglycerol ditetradec 7 enoyl n C141 → acyl phosphatidylglycerol n C141 + sn Glycero 3 phosphoethanolamine | cytoplasm | 3.1.1.5 | (PF07_0005) or (PF07_0040) or (PF10_0379) or (PF14_0017) or (PF14_0737) or (PF14_0738) | -
LPLIPAL2ATE160: lysophospholipase | 2 Acyl sn glycero 3 phosphoethanolamine n C160 + Phosphatidylglycerol dihexadecanoyl n C160 → acyl phosphatidylglycerol n C160 + sn Glycero 3 phosphoethanolamine | cytoplasm | 3.1.1.5 | (PF07_0005) or (PF07_0040) or (PF10_0379) or (PF14_0017) or (PF14_0737) or (PF14_0738) | -
LPLIPAL2ATE161: lysophospholipase | 2 Acyl sn glycero 3 phosphoethanolamine n C161 + Phosphatidylglycerol dihexadec 9 enoyl n C161 → acyl phosphatidylglycerol n C161 + sn Glycero 3 phosphoethanolamine | cytoplasm | 3.1.1.5 | (PF07_0005) or (PF07_0040) or (PF10_0379) or (PF14_0017) or (PF14_0737) or (PF14_0738) | -
LPLIPAL2ATE180: lysophospholipase | 2 Acyl sn glycero 3 phosphoethanolamine n C180 + Phosphatidylglycerol dioctadecanoyl n C180 → acyl phosphatidylglycerol n C180 + sn Glycero 3 phosphoethanolamine | cytoplasm | 3.1.1.5 | (PF07_0005) or (PF07_0040) or (PF10_0379) or (PF14_0017) or (PF14_0737) or (PF14_0738) | -
LPLIPAL2ATE181: lysophospholipase | 2 Acyl sn glycero 3 phosphoethanolamine n C181 + Phosphatidylglycerol dioctadec 11 enoyl n C181 → acyl phosphatidylglycerol n C181 + sn Glycero 3 phosphoethanolamine | cytoplasm | 3.1.1.5 | (PF07_0005) or (PF07_0040) or (PF10_0379) or (PF14_0017) or (PF14_0737) or (PF14_0738) | -
LPLIPAL2ATG120: lysophospholipase | 2 Acyl sn glycero 3 phosphoglycerol n C120 + Phosphatidylglycerol didodecanoyl n C120 → acyl phosphatidylglycerol n C120 + Glycerophosphoglycerol | cytoplasm | 3.1.1.5 | (PF07_0005) or (PF07_0040) or (PF10_0379) or (PF14_0017) or (PF14_0737) or (PF14_0738) | -
LPLIPAL2ATG140: lysophospholipase | 2 Acyl sn glycero 3 phosphoglycerol n C140 + Phosphatidylglycerol ditetradecanoyl n C140 → acyl phosphatidylglycerol n C140 + Glycerophosphoglycerol | cytoplasm | 3.1.1.5 | (PF07_0005) or (PF07_0040) or (PF10_0379) or (PF14_0017) or (PF14_0737) or (PF14_0738) | -
LPLIPAL2ATG141: lysophospholipase | 2 Acyl sn glycero 3 phosphoglycerol n C141 + Phosphatidylglycerol ditetradec 7 enoyl n C141 → acyl phosphatidylglycerol n C141 + Glycerophosphoglycerol | cytoplasm | 3.1.1.5 | (PF07_0005) or (PF07_0040) or (PF10_0379) or (PF14_0017) or (PF14_0737) or (PF14_0738) | -
LPLIPAL2ATG160: lysophospholipase | 2 Acyl sn glycero 3 phosphoglycerol n C160 + Phosphatidylglycerol dihexadecanoyl n C160 → acyl phosphatidylglycerol n C160 + Glycerophosphoglycerol | cytoplasm | 3.1.1.5 | (PF07_0005) or (PF07_0040) or (PF10_0379) or (PF14_0017) or (PF14_0737) or (PF14_0738) | -
LPLIPAL2ATG161: lysophospholipase | 2 Acyl sn glycero 3 phosphoglycerol n C161 + Phosphatidylglycerol dihexadec 9 enoyl n C161 → acyl phosphatidylglycerol n C161 + Glycerophosphoglycerol | cytoplasm | 3.1.1.5 | (PF07_0005) or (PF07_0040) or (PF10_0379) or (PF14_0017) or (PF14_0737) or (PF14_0738) | -
LPLIPAL2ATG180: lysophospholipase | 2 Acyl sn glycero 3 phosphoglycerol n C180 + Phosphatidylglycerol dioctadecanoyl n C180 → acyl phosphatidylglycerol n C180 + Glycerophosphoglycerol | cytoplasm | 3.1.1.5 | (PF07_0005) or (PF07_0040) or (PF10_0379) or (PF14_0017) or (PF14_0737) or (PF14_0738) | -
GPDDA1: Glycerophosphodiester phosphodiesterase (Glycerophosphocholine) | sn Glycero 3 phosphocholine + H2O → Choline + Glycerol 3 phosphate + H | cytoplasm | 3.1.4.46 | PF14_0060 | -
CHOLK: choline kinase | ATP + Choline → ADP + Choline_phosphate + H | cytoplasm | 2.7.1.32 | PF14_0020 | -
CHLPCTD: choline-phosphate cytidylyltransferase | Choline_phosphate + CTP + H → CDPcholine + Diphosphate | cytoplasm | 2.7.7.15 | MAL13P1_86 | -
GPDDA3: Glycerophosphodiester phosphodiesterase (Glycerophosphoserine) | Glycerophosphoserine + H2O → Glycerol 3 phosphate + H + L_Serine | cytoplasm | 3.1.4.46 | PF14_0060 | -
GPDDA5: Glycerophosphodiester phosphodiesterase (Glycerophosphoinositol) | sn Glycero 3 phospho 1 inositol + H2O → Glycerol 3 phosphate + H + myo_Inositol | cytoplasm | 3.1.4.46 | PF14_0060 | -

Genes: MAL13P1_86, PF14_0020, PFF1375c, PF07_0005, PF07_0040, PF10_0379, PF14_0017, PF14_0737, PF14_0738, PF10_0132, PFB0410c, PF14_0060